Curated chemical-gene interactions, Comparative Toxicogenomics Database
Organism: Rattus norvegicus

The compound results in decreased activity of protein:
- Dhodh (PMID 9776318)

Interactions in context:
- the compound inhibits the reaction [DHODH protein results in increased oxidation of 4,5-dihydroorotic acid] (PMID 9776318)

Compound: azastene (MeSH C017039)
